Organism: Pyricularia oryzae (strain 70-15 / ATCC MYA-4617 / FGSC 8958) (Rice blast fungus) (Magnaporthe oryzae)

Member: Glycosylphosphatidylinositol anchor biosynthesis protein 11, gene GPI11, UniProt P0C148
  Location: Endoplasmic reticulum membrane; Multi-pass membrane protein
  Function: Acts in the GPI biosynthetic pathway between GlcNAc-PI synthesis and GPI transfer to protein.

Pathway: glycosylphosphatidylinositol-anchor biosynthesis (glycolipid biosynthesis) in Pyricularia oryzae (strain 70-15 / ATCC MYA-4617 / FGSC 8958) (Rice blast fungus) (Magnaporthe oryzae).
